Ortholog: adrenomedullin-2
KEGG ortholog K25343
Symbol: ADM2

[Pathways]
- Neuroactive ligand-receptor interaction (map04080)
- Vascular smooth muscle contraction (map04270)

[Genes in model organisms]
- Homo sapiens (human): ADM2
- Mus musculus (house mouse): Adm2
- Rattus norvegicus (rat): Adm2
